A compound

Properties:
Formula: C27H48O3
Exact mass: 420.3603
Mol weight: 420.67

Reactions:
Cholesterol-5beta,6beta-epoxide + H2O <=> this compound (R04792, EC 3.3.2.11)
Cholesterol-5alpha,6alpha-epoxide + H2O <=> this compound (R07597, EC 3.3.2.11)

Classification:
Lipids > ST  Sterol lipids > ST01 Sterols > ST0101 Cholesterol and derivatives

This compound is 3beta,5alpha,6beta-Cholestanetriol.
KEGG compound C05425
Also called: Cholestane-3beta-5alpha,6beta-triol

Cross-references:
CAS: 1253-84-5
PubChem: 7789
ChEBI: 28082
LIPIDMAPS: LMST01010052
NIKKAJI: J40.579E
